MNXR197181: RXN-9567.c

Reaction: 4-hydroxy-5-methyl-2-propyl-3(2H)-furanone + NADP(+) = H(+) + NADPH + (2E)-4-hydroxy-5-methyl-2-propylidene-3(2H)-furanone
Mass and charge balanced.
Compounds:
- 4-hydroxy-5-methyl-2-propyl-3(2H)-furanone (MNXM1368207; seedM:cpd22605), C8H12O3, charge 0, SMILES CCCC1OC(C)C(=O)C1=O
- NADP(+) (MNXM5; chebi:58349), C21H25N7O17P3, charge -3, SMILES NC(=O)C1=CC=C[N+]([C@@H]2O[C@H](COP(=O)([O-])OP(=O)([O-])OC[C@H]3O[C@@H](N4C=NC5=C4N=CN=C5N)[C@H](OP(=O)([O-])[O-])[C@@H]3O)[C@@H](O)[C@H]2O)=C1
- H(+) (MNXM1; mnx:PROTON), H, charge 1, SMILES [H+]
- NADPH (MNXM738702; chebi:57783), C21H26N7O17P3, charge -4, SMILES NC(=O)C1=CN([C@@H]2O[C@H](COP(=O)([O-])OP(=O)([O-])OC[C@H]3O[C@@H](N4C=NC5=C4N=CN=C5N)[C@H](OP(=O)([O-])[O-])[C@@H]3O)[C@@H](O)[C@H]2O)C=CC1
- (2E)-4-hydroxy-5-methyl-2-propylidene-3(2H)-furanone (MNXM9405; metacycM:CPD-10207), C8H10O3, charge 0, SMILES CC/C=C1/OC(C)=C(O)C1=O

The same reaction in each source database:
- ModelSEED rxn25672 (RXN-9567.c): NADPH + H+ + (2E)-4-hydroxy-5-methyl-2-propylidene-3(2H)-furanone = NADP + 4-hydroxy-5-methyl-2-propyl-3(2H)-furanone
